RHEA:52344: (24S)-hydroxycholesterol + 3'-phosphoadenylyl sulfate = (24S)-hydroxycholesterol 24-sulfate + adenosine 3',5'-bisphosphate + H(+)

Left side:
- (24S)-hydroxycholesterol [(24S)-24-hydroxycholesterol]: CHEBI:34310; formula C27H46O2, charge 0; SMILES CC(C)[C@@H](O)CC[C@@H](C)[C@H]1CC[C@H]2[C@@H]3CC=C4C[C@@H](O)CC[C@]4(C)[C@H]3CC[C@]12C
- 3'-phosphoadenylyl sulfate [3'-phosphonato-5'-adenylyl sulfate(4−)]: CHEBI:58339; formula C10H11N5O13P2S, charge -4; SMILES Nc1ncnc2c1ncn2[C@@H]1O[C@H](COP(=O)([O-])OS(=O)(=O)[O-])[C@@H](OP(=O)([O-])[O-])[C@H]1O
Right side:
- (24S)-hydroxycholesterol 24-sulfate [(24S)-hydroxycholesterol 24-sulfate(1−)]: CHEBI:136566; formula C27H45O5S, charge -1; SMILES CC(C)[C@H](CC[C@@H](C)[C@H]1CC[C@H]2[C@@H]3CC=C4C[C@@H](O)CC[C@]4(C)[C@H]3CC[C@]12C)OS(=O)(=O)[O-]
- adenosine 3',5'-bisphosphate [adenosine 3',5'-bismonophosphate(4−)]: CHEBI:58343; formula C10H11N5O10P2, charge -4; SMILES Nc1ncnc2c1ncn2[C@@H]1O[C@H](COP(=O)([O-])[O-])[C@@H](OP(=O)([O-])[O-])[C@H]1O
- H(+) [hydron]: CHEBI:15378; formula H, charge 1; SMILES [H+]
Reaction SMILES (left to right): [H][C@@]12C/C=C3/C[C@@H](O)CC[C@]3(C)[C@@]1([H])CC[C@@]1(C)[C@@]2([H])CC[C@]1([H])[C@H](C)CC[C@H](O)C(C)C.NC1=NC=NC2=C1N=CN2[C@@H]1O[C@H](COP(=O)([O-])OS(=O)(=O)[O-])[C@@H](OP(=O)([O-])[O-])[C@H]1O>>[H][C@@]12C/C=C3/C[C@@H](O)CC[C@]3(C)[C@@]1([H])CC[C@@]1(C)[C@@]2([H])CC[C@]1([H])[C@H](C)CC[C@H](OS(=O)(=O)[O-])C(C)C.NC1=NC=NC2=C1N=CN2[C@@H]1O[C@H](COP(=O)([O-])[O-])[C@@H](OP(=O)([O-])[O-])[C@H]1O.[H+]
Status: approved, chemically balanced.

Enzymes curated in Swiss-Prot (4 proteins, 4 organisms):
- Homo sapiens (Human): SULT2A1, Sulfotransferase 2A1 (Q06520; physiological direction left-to-right; experimental; PMID:19589875)
- Macaca fascicularis (Crab-eating macaque) (Cynomolgus monkey): SULT2A1, Sulfotransferase 2A1 (P52842; physiological direction left-to-right; by similarity)
- Mus musculus (Mouse): Sult2a1, Sulfotransferase 2A1 (P52843; physiological direction left-to-right; by similarity)
- Rattus norvegicus (Rat): Sult2a1, Sulfotransferase 2A1 (P15709; physiological direction left-to-right; by similarity)

Literature: PMID:19589875
